MNXR203166: reaction in the MetaNetX namespace

Reaction: acetyl-CoA + (1S)-1-acetoxy-luvungin A = (1S)-1,7-diacetoxy-luvungin A + CoA
Mass and charge balanced.

The same reaction in each source database:
- Rhea 80331: (1S)-1-acetoxy-luvungin A + acetyl-CoA = (1S)-1,7-diacetoxy-luvungin A + CoA
